Organism: Homo sapiens
EC: 1.2.1.32

Function:
Catalyzes the NAD-dependent oxidation of 2-aminomuconic semialdehyde of the kynurenine metabolic pathway in L-tryptophan degradation.

Reactions catalysed:
2-Aminomuconic acid semialdehyde + Water + NAD => 2-Aminomuconic acid + Hydrogen Ion + NADH

Enzyme or complex: 2-Aminomuconate-semialdehyde dehydrogenase (2-aminomuconic semialdehyde dehydrogenase, ALDH8A1, UniProt Q9H2A2)